A tailoring enzyme of natural product biosynthesis.

Organism: Aspergillus thermomutatus (Neosartorya pseudofischeri)

Reaction 1: methylation
  N=C(N)NCCC[C@@H]1NC(=O)/C(=C/c2ccc(O)c(OCC[C@H](NC(=O)C[C@](O)(CC(=O)O)C(=O)O)C(=O)O)c2)NC1=O => COc1ccc(C=C2NC(=O)[C@H](CCCNC(=N)N)NC2=O)cc1OCC[C@H](NC(=O)C[C@](O)(CC(=O)O)C(=O)O)C(=O)O [intermediate]
  reaction SMARTS: [#7:1]=[#6:2](-[#7:4]-[#6:5]-[#6:6]-[#6:7]\[#6@:8]1-[#6:42](=[#8:43])-[#7:41]-[#6:12](=[#6:13]-[#6:14]2:[#6:40]:[#6:19](-[#8:20]-[#6:21]-[#6:22]/[#6@@:23](-[#6:37](-[#8:39])=[#8:38])-[#7:24]-[#6:25](-[#6:27]-[#6@@:28](-[#6:34](-[#8:36])=[#8:35])(-[#6:30]-[#6:31](-[#8:33])=[#8:32])\[#8:29])=[#8:26]):[#6:17](-[#8:18]):[#6:16]:[#6:15]:2)-[#6:10](=[#8:11])-[#7:9]-1)-[#7:3]>>[#7:1]=[#6:2](-[#7:4]-[#6:5]-[#6:6]-[#6:7]\[#6@:8]1-[#6:42](=[#8:43])-[#7:41]-[#6:12](=[#6:13]-[#6:14]2:[#6:40]:[#6:19](-[#8:20]-[#6:21]-[#6:22]/[#6@@:23](-[#6:37](-[#8:39])=[#8:38])-[#7:24]-[#6:25](-[#6:27]-[#6@@:28](-[#6:34](-[#8:36])=[#8:35])(-[#6:30]-[#6:31](-[#8:33])=[#8:32])\[#8:29])=[#8:26]):[#6:17](-[#8:18]-[#6]):[#6:16]:[#6:15]:2)-[#6:10](=[#8:11])-[#7:9]-1)-[#7:3]
  Rhea 80259
  evidence: Heterologous expression; doi:10.1038/s41589-022-01246-6

References: doi:10.1038/s41589-022-01246-6

The enzyme is AnkF, O-methyltransferase (MITE MITE0000141; uniprot A0A397HK53, genpept RHZ63465.1).